HCMV vCXCL to CXCR-GNB/G-PI3K-AKT signaling pathway
KEGG network element N00427, Homo sapiens
Type: Pathogen

## Definition
vCXCL1 -> CXCR2

## Steps
Step 1: vCXCL1 (UL146) activates CXCR2.

## Perturbants
  K21046 (vCXCL1)  UL146; HCMV chemokine vCXCL1

## Genes
  CXCR2; C-X-C motif chemokine receptor 2 (GeneID 3579)

## Network maps
  Chemokine signaling (nt06533)
  Human cytomegalovirus (HCMV) (nt06167)

## Pathways
  Human cytomegalovirus infection (hsa05163)
  Viral protein interaction with cytokine and cytokine receptor (hsa04061)

## Diseases
  Cytomegalovirus infection (H00368)

## References
  Yamin R et al. HCMV vCXCL1 Binds Several Chemokine Receptors and Preferentially Attracts Neutrophils over NK Cells by Interacting with CXCR2. Cell Rep 15:1542-1553 (2016) doi:10.1016/j.celrep.2016.04.042
  Sodhi A et al. Viral hijacking of G-protein-coupled-receptor signalling networks. Nat Rev Mol Cell Biol 5:998-1012 (2004) doi:10.1038/nrm1529
